Caption: Using O2 in the air as a hydrogen acceptor (path D), acetophenone 6 as a hydrogen acceptor (path D-AP), and via hydrogen-acceptor-free pathway (path D-B) (unit: kcal/mol).
Paper: Transition-metal-free synthesis of pyrimidines from lignin β-O-4 segments via a one-pot multi-component reaction. Bo Zhang, et al. Nat Commun. 2022;13:3365. PMC9188570, F7
Pathway figure: Gibbs free energy profiles for the dehydrogenation of intermediate 9
